tbc1d23 (ZFIN:ZDB-GENE-040426-1253)
Organism: Danio rerio
Type: Gene Ontology causal activity model

Annotated activities:
- tbc1d23 acts causally upstream of or within brain development [mutant phenotype: PMID 28823706]